Organism: Homo sapiens

Regulation collected from pathway and interaction resources:
- CEBPA (CCAAT/enhancer-binding protein alpha) induces transcription of [this gene product] [TRRUST, DoRothEA confidence D; PMID 10706719]
- CUX1 (Homeobox protein cut-like 1) induces transcription of [this gene product] [Pavlidis2021; PMID 18765732]
- CUX1 (Protein CASP) induces transcription of [this gene product] [Pavlidis2021; PMID 18765732]
- Binding partners, no direction known: C1QB [HPRD, SPIKE; PMID 9444979, 16189514]; DEFA3 [HINT, HPRD; PMID 2006422, 2997278, 4056036]; PFDN1 [HPRD, SPIKE; PMID 16169070]

Intercellular roles and location: ecm, extracellular, intracellular, secreted

Target: DEFA1B
Identifier: P59665
Protein name: Neutrophil defensin 1